Asiatic acid attenuates lipopolysaccharide-induced injury by suppressing activation of the Notch signaling pathway
Asiatic acid attenuates lipopolysaccharide-induced injury by suppressing activation of the Notch signaling pathway. Xiong Yuyun, et al. Oncotarget. 2018 Mar 13;9(19):15036-15046. PMC5871095, Figure 8

AA could inhibit ROS generation and mitochondrial dysfunction, followed by suppressing the NF-κB and Notch signaling pathways, and finally refrain cytokine production.

Candidate Homo sapiens genes, from OCR of the figure and alias matching: NFKBIA, RELA, NOTCH2, NOTCH4, IRF6, IL6, REL, RELB, NOTCH1, NOTCH3, NFKB1, NFKB2
